Ortholog: acyl-CoA dehydrogenase family member 10
KEGG ortholog K11729
Symbol: ACAD10

Functional classification:
  KEGG Orthology (KO) > Not Included in Pathway or Brite > Unclassified: metabolism > Lipid metabolism

Genes in model organisms:
  Homo sapiens (human): ACAD10
  Mus musculus (house mouse): Acad10
  Caenorhabditis elegans (nematode): acds-10
  Rattus norvegicus (rat): Acad10

References:
  Ye X et al. Cloning and characterization of a human cDNA ACAD10 mapped to chromosome 12q24.1. Mol Biol Rep 31:191-5 (2004) PMID:15560374 [H.sapiens]
  He M et al. Identification and characterization of new long chain acyl-CoA dehydrogenases. Mol Genet Metab 102:418-29 (2011) PMID:21237683
